Pathway figure: Pathway reactions involved in production of naringenin and the by-product phloretin from phenylalanine
Paper: SWITCH: a dynamic CRISPR tool for genome engineering and metabolic pathway control for cell factory construction in Saccharomyces cerevisiae. Katherina García Vanegas, et al. Microb Cell Fact. 2017;16:25. PMC5299646, F3

Caption: Pathway reactions involved in production of naringenin and the by-product phloretin from phenylalanine. Pal2 phenylalanine ammonia-lyase 2, C4H/ATR2 cinnamate 4-hydroxylase/NADPH-cytochrome P450 reductase 2, 4CL2 4-coumarate:coenzyme A ligase 2, CHS naringenin-chalcone synthase, Tsc13 trans-2-enoyl-CoA reductase (NADPH), CHI chalcone isomerase
